Hydrocodone Action Pathway
Source: PathBank, through Pathway Commons. Organism: Homo sapiens.
Pathway Commons derived these pairs by rule from the database's reactions. Any PMIDs belong to those reactions, and may not test the pair.

Relations between its molecules:
Each of ABCC8, KCND2, KCNE2, KCNH2, KCNIP2 catalyses a step that precedes the step catalysed by ATP1A1, ATP1A2, ATP1A3, ATP1A4, ATP1B1, ATP1B2, ATP1B3, FXYD2 [PMID 2430951, 2477373, 2559024, 2838329, 8798450, 8918259 and 64 more].
ALG10B catalyses a step that precedes the step catalysed by ATP1A1, ATP1A2, ATP1A3, ATP1A4, ATP1B1, ATP1B2, ATP1B3, FXYD2.
Each of ATP1A1, ATP1A2, ATP1A3, ATP1A4, ATP1B1, ATP1B2, ATP1B3, FXYD2 catalyses a step that precedes the step catalysed by CHRNA4, CHRNB2, SCN10A, SCN1B, SCN5A [PMID 1309946, 1325650, 2430951, 2477373, 2559024, 2838329 and 51 more]; SNTA1, SNTB1, SNTB2.
Each of CHRNA4, CHRNB2 catalyses a step that precedes the step catalysed by ATP1A1, ATP1A2, ATP1A3, ATP1A4, ATP1B1, ATP1B2, ATP1B3, FXYD2 [PMID 1309946, 1325650, 2430951, 2477373, 2559024, 2838329 and 51 more].
Each of ABCC8, KCND2, KCNE2, KCNH2, KCNIP2 controls transport of the chemical potassium(1+) [PMID 9023774, 9230439, 9452476, 9831708, 10025409, 10219239 and 51 more].
ALG10B controls transport of the chemical potassium(1+).
Each of CACNA1A, CACNB1, GRIN1, GRIN2A, ORAI1 controls transport of the chemical calcium(2+) [PMID 1309948, 2457808, 2844759, 5961668, 6218823, 8107964 and 49 more].
Each of CACNA1C, CACNA2D2 controls transport of the chemical calcium(2+) [PMID 1309948, 2457808, 2844759, 5961668, 6218823, 7641683 and 63 more].
Each of CACNA1G, CACNA1H, GRIN3A, KCNQ2, KCNQ3, KCNQ4, KCNQ5 controls transport of the chemical calcium(2+).
Each of CHRNA4, CHRNB2 controls transport of the chemical sodium(1+) [PMID 1309946, 1325650, 7720699, 8626462, 8987816, 9037075 and 38 more]; potassium(1+); calcium(2+) [PMID 1309948, 2457808, 2844759, 5961668, 6218823, 8107964 and 49 more].
Each of SCN10A, SCN1B, SCN5A controls transport of the chemical sodium(1+) [PMID 1309946, 1325650, 7720699, 8626462, 8987816, 9037075 and 38 more].
Each of SNTA1, SNTB1, SNTB2 controls transport of the chemical sodium(1+).
Found in complexes with one another: ATP1A1, ATP1A2, ATP1A3, ATP1A4, ATP1B1, ATP1B2, ATP1B3, FXYD2 [PMID 14681455, 18075585, 19542013, 21228272, 25772291, 35803952 and 1 more].
Found in complexes with one another: CACNA1A, CACNA2D2, CACNB1.
Found in complexes with one another: GRIN1, GRIN2A, GRIN3A [PMID 14681455, 18184566, 19793963, 22246434, 24386575, 25556790 and 1 more].
Found in complexes with one another: CHRNA4, CHRNB2 [PMID 12202488].
Found in complexes with one another: KCND2, KCNIP2 [PMID 11747815, 14681455].
Found in complexes with one another: SCN10A, SCN1B.

Genes (36): ABCC8, ALG10B, ATP1A1, ATP1A2, ATP1A3, ATP1A4, ATP1B1, ATP1B2, ATP1B3, CACNA1A, CACNA1C, CACNA1G, CACNA1H, CACNA2D2, CACNB1, CHRNA4, CHRNB2, FXYD2, GRIN1, GRIN2A, GRIN3A, KCND2, KCNE2, KCNH2, KCNIP2, KCNQ2, KCNQ3, KCNQ4, KCNQ5, ORAI1, SCN10A, SCN1B, SCN5A, SNTA1, SNTB1, SNTB2
Small molecules (3): calcium(2+); potassium(1+); sodium(1+)